# The pH-gated Cl--transporting Trazine-based Tripodal SemiCage (TTSC) Family (TC 2.B.101)

Transporter Classification Database family. Class 2: Electrochemical Potential-driven Transporters; subclass 2.B: Nonribosomally synthesized porters.

The pH-gated Cl--transporting Trazine-based Tripodal SemiCage (TTSC) Family pH-gated chloride transport by a triazine-based tripodal semicage has been reported by Roy et al. 2017; Kumar and Madhavan 2023). Attachment of rigid 3,7-diazabicyclo[3.3.1]nonane arms to a planar triazine core formed a preorganized cavity (Fig. a below). This electron-rich cavity was capable of being protonated at acidic pH. Introduction of benzyl or pentafluorobenzyl groups at the ends of the rigid arms improved anion binding and membrane permeation (Fig. b below). An HPTS assay with vesicles showed that 4a has the highest transport activity. The compounds transport anions via a Cl−/OH− antiport mechanism with the anion transport trend being Cl− ≫ SCN− > Br− > F− > OAc− > NO3− > ClO4−. Mechanistic studies showed that the transport rate for Cl− is higher than that for OH−. Maximal chloride efflux was observed at pH 7 for 4a, and at pH 5.3 for 4b. These observations are attributed to the pKa values of 8.9 and 6.7 for compounds 4a and 4b, respectively (Kumar and Madhavan 2023).